MNXR131370: hydroxydechloroatrazine ethylaminohydrolase

Reaction: N-isopropylammelide (MNXM1102146) + H(+) (MNXM1) + chloride (MNXM735978) = compound 0054382 (MNXM165873) + H2O (WATER)
Mass and charge balanced.
EC numbers: 3.5.4.43 (hydroxydechloroatrazine ethylaminohydrolase)

The same reaction in each source database:
- SABIO-RK 12489: H2O + 2-Chloro-4-hydroxy-6-(N-isopropylamino)-1,3,5-triazine = Cl- + N-Isopropylammelide
